TEP1: innate immunity interactions
Curated in InnateDB. Organism: Homo sapiens.

Phosphorylation of TEP1 by TERT (phosphorylation reaction; TERT as enzyme, TEP1 as enzyme target). coimmunoprecipitation, carcinoma cell, PMID 9837921
Phosphorylation of TEP1 by PRKCA (phosphorylation reaction; PRKCA as enzyme, TEP1 as enzyme target). protein kinase assay, carcinoma cell, PMID 9837921